Sotalol
Rattus norvegicus, Comparative Toxicogenomics Database, MeSH D013015

Sotalol results in increased expression of protein:
- Plat (PMID 9594410)

Effects on cell and tissue processes:
- Sotalol results in decreased regulation of blood pressure, in Cardiovascular System (PMID 3779515)
- Sotalol results in increased regulation of blood pressure, in Cardiovascular System (PMID 2580131)
- Sotalol results in decreased regulation of heart rate, in Heart (PMID 2580131)
- Sotalol results in decreased vasodilation, in Muscle, Skeletal, Blood Vessels (PMID 3598052)
